Organism: Bos taurus
Type: enzyme
General function: Involved in nucleic acid binding

Associated metabolites
trans-Aconitic acid; Zinc

Protein: LOC516156 protein (gene LOC516156, UniProt A6QNX0, BMDBP01652)